Predicted human protein complexes, hu.MAP 2.0, confidence level 5 of 5 (1 is the highest)

Complex 06811: ATP6V1E2, ATP6V1G2, ATP6V1B1, NCOA7
Complex 06815: KIAA0586, C6orf141, MORC3
Complex 06827: POC1A, AKIP1, MDM1, SIL1
Complex 06829: ZBED1, DHRSX, CREG1
Complex 06832: PGRMC2, CISD2, VDAC1, VDAC3, CISD1, VDAC2, RER1, DPM1, TECR, TSPO
Complex 06833: ARHGAP22, KCNJ5, KCNJ3, ERI3
Complex 06834: PLEKHO2, CRISP2, MAP3K6, TACC3, ARX
Complex 06835: ABHD16A, SCNN1D, MTFR2
Complex 06837: ZNF829, CRYBG1
Complex 06843: NOL10, NAT10, AATF
Complex 06845: MTMR12, MTMR2, SBF2
Complex 06847: PLEKHH1, APBB1IP
Complex 06850: TMEM63A, MFSD10, RNF13, AP3S2, TYK2
Complex 06855: MAP1LC3B2, ATG16L1, ATG10, ATG12, ATG3, ATG5
Complex 06858: ALDH16A1, KLHL42, LANCL1, KLHL24, DTYMK, PYCR3, PCMT1, DERA, YDJC, RFK
Complex 06862: MAPKAPK2, SIGLEC5, PTPN11, NECAP1, GAMT, RBP1
Complex 06864: CARHSP1, FSCN1
Complex 06869: THNSL1, UBE2G2, TUSC3, FXYD1, AARS1, NDRG1, UTP11, NDRG3, GGA3
Complex 06873: MAP1LC3A, TRAM1, ICA1, HAX1, CLPB, PAG1
Complex 06877: ZNF324B, ZNF253, ZNF324, ZNF528, ZNF888, ZNF12
Complex 06878: SKAP1, SKAP2, SUGCT, PKN3, PAX3
Complex 06881: BHLHA15, FAF1
Complex 06884: METAP1, ZNG1A, ZNG1F, ZNG1B, GH2
Complex 06887: ATXN1L, ZBTB18, ZNF131, ZBTB3, MRM3, CIC
Complex 06896: CCDC92, PSMD4, NFYA, NFYB, NFYC
Complex 06897: MAN2B2, FUCA2
Complex 06898: MAPK3, SUSD4, TRMT5, MYOF, DHPS, UBA1
Complex 06901: TMEM192, SYPL2
Complex 06902: SH3BGRL, STARD7, AGFG2, KHDC4, AGFG1, LAP3
Complex 06905: DNAJC9, YTHDC2, UTP23, DIMT1, DHX57, SRP68, SRP14, SRP72, BMS1
Complex 06906: DNAJC14, SPTBN4, ANTXR2, IGSF8, CD9
Complex 06909: ZNF207, H2BC5, OARD1, PHIP, TMPO, CHD1
Complex 06914: SLC25A43, C4orf19, C9orf78, PROSER2, PDCD10, CHMP2B, STK25, STK24, RDH13, STK26, CHID1, PHF1
Complex 06917: THNSL1, UTP11, FXYD1
Complex 06919: DNAJC8, CALD1, H2BC5, OARD1, MAP4, PHIP, TMPO, CHD1
Complex 06920: SLC37A3, ATRAID
Complex 06922: CCDC117, MAP2K2, STK32C, HSP90AA4P
Complex 06925: MAGEA2;MAGEA2B, ATP6V0D1, ATP6V1G2, ATP6V1G1, ATP6V1C2, ATP6V1E1, ATP6V1B1, ATP6V1B2, ATP6V1E2, SMARCAL1, ATP6V1F, ATP6V1A, ATP6V1H, ATP6V1D, METTL9, SNX19, ARMC6, NCOA7, LEPR, SCO2
Complex 06928: HLA-DQB2, RNASE13, POU2AF1, CLDN10, ATE1, REG4
Complex 06929: IVNS1ABP, GALNT16, PRPSAP2, PRPS1L1, PRPSAP1, PRPS2, PRPS1